Organism: Homo sapiens
Assembly: Heterodimer

Components:
KRT86 (Keratin, type II cuticular Hb6, UniProt O43790), 1 copy
KRT36 (Keratin, type I cuticular Ha6, UniProt O76013), 1 copy

Evidence: physical interaction evidence used in manual assertion (ECO:0000353); intact:EBI-24317647
References: PMID 26181054, PMID 32296183

Complex: Keratin-36 - Keratin-86 dimer complex
Complex Portal accession: CPX-5663
Also called: K36/K86 complex

Part of the intermediate filaments of the cytoskeleton. Mostly found in hair.

Properties: Acidic (type I) and basic (type II) keratin proteins bind each other to form acidic-basic heterodimers that have a tri-domain structure: a head, a central rod, and a tail domain. Heterodimers associate to make keratin filaments (heteropolymers).

Gene Ontology: keratin filament (GO:0045095)